MNXR150294: cinchoninone:NADPH oxidoreductase

Reaction: H(+) (MNXM1) + Cinchoninone (MNXM2991) + NADPH (MNXM738702) = NADP(+) (MNXM5) + Cinchonine (MNXM736640)
Mass and charge balanced.

The same reaction in each source database:
- KEGG R08492 (cinchoninone:NADPH oxidoreductase): Cinchoninone + NADPH + H+ <=> Cinchonine + NADP+
